FAK-p120RasGAP-p190RhoGAP complex
Mus musculus, CORUM

Synonyms: Ptk2-Rasa1-Rasgrf1 complex
Functions: regulation of wound healing, spreading of epidermal cells
Cell line: mouse embryonic fibroblasts
Purification: coimmunoprecipitation
Reference: PMID 19435801

Subunits (3):
- Ptk2 (PTK2 protein tyrosine kinase 2): Focal adhesion kinase 1
- Rasa1 (RAS p21 protein activator 1): RAS p21 protein activator 1
- Rasgrf1 (RAS protein-specific guanine nucleotide-releasing factor 1): Ras-specific guanine nucleotide-releasing factor 1
